Smallbone2013 - Glycolysis in S.cerevisiae - Iteration 08 (BioModels MODEL1303260008)

Organism: Saccharomyces cerevisiae

Smallbone2013 - Glycolysis in S.cerevisiae - Iteration 08
This model is described in the article:
A model of yeast glycolysis based on a consistent kinetic characterization of all its enzymes
Kieran Smallbone, Hanan L. Messiha, Kathleen M. Carroll, Catherine L. Winder, Naglis Malys, Warwick B. Dunn, Ettore Murabito, Neil Swainston, Joseph O. Dada, Farid Khan, Pınar Pir, Evangelos Simeonidis, Irena Spasić, Jill Wishart, Dieter Weichart, Neil W. Hayes, Daniel Jameson, David S. Broomhead, Stephen G. Oliver, Simon J. Gaskell, John E.G. McCarthy, Norman W. Paton, Hans V. Westerhoff, Douglas B. Kell, Pedro Mendes
FEBS Letters (in press)
Abstract:
We present an experimental and computational pipeline for the generation of kinetic models of metabolism, and demonstrate its application to glycolysis in Saccharomyces cerevisiae. Starting from an approximate mathematical model, we employ a “cycle of knowledge” strategy, identifying the steps with most control over flux. Kinetic parameters of the individual isoenzymes within these steps are measured experimentally under a standardised set of conditions. Experimental strategies are applied to establish a set of in vivo concentrations for isoenzymes and metabolites. The data are integrated into a mathematical model that is used to predict a new set of metabolite concentrations and reevaluate the control properties of the system. This bottom-up modelling study reveals that control over the metabolic network most directly involved in yeast glycolysis is more widely distributed than previously thought.

Compartments: cell (size 1) GO:0005829; extracellular (size 1) GO:0005576

Species
- ADP: in cell; initial 1.29; CHEBI:16761; KEGG C00008
- ATP: in cell; initial 4.29; CHEBI:15422; KEGG C00002
- acetaldehyde: symbol AcAld; in cell; initial 0.178141; CHEBI:15343; KEGG C00084
- 1,3-bisphosphoglycerate: symbol BPG; in cell; initial 0.000736873; CHEBI:16001; KEGG C00236
- dihydroxyacetone phosphate: symbol DHAP; in cell; initial 0.290344; CHEBI:16108; KEGG C00111
- fructose 1,6-bisphosphate: symbol F16bP; in cell; initial 1.1458; CHEBI:28013; KEGG C05378
- fructose 6-phosphate: symbol F6P; in cell; initial 0.0588603; CHEBI:16084; KEGG C05345
- glucose 1-phosphate: symbol G1P; in cell; initial 0.134812; CHEBI:16077
- glycerol 3-phosphate: symbol G3P; in cell; initial 0.0685007; CHEBI:15978; KEGG C00093
- glucose 6-phosphate: symbol G6P; in cell; initial 0.193121; CHEBI:17665; KEGG C00668
- glyceraldehyde 3-phosphate: symbol GAP; in cell; initial 0.0789728; CHEBI:29052; KEGG C00118
- glucose [cell]: symbol GLC; initial 1.57; CHEBI:4167; KEGG C00031
- NAD: in cell; initial 1.50329; CHEBI:15846; KEGG C00003
- 2-phosphoglycerate: symbol P2G; in cell; initial 0.0169345; CHEBI:17835; KEGG C00631
- 3-phosphoglycerate: symbol P3G; in cell; initial 0.117456; CHEBI:17794; KEGG C00197
- phosphoenolpyruvate: symbol PEP; in cell; initial 0.152501; CHEBI:18021; KEGG C00074
- pyruvate: symbol PYR; in cell; initial 0.527118; CHEBI:15361; KEGG C00022
- trehalose 6-phosphate: symbol T6P; in cell; initial 0.02; CHEBI:18283
- UDP: in cell; initial 0.2815; CHEBI:17659
- UTP: in cell; initial 0.6491; CHEBI:46398
- AMP: in cell; initial 0.44; fixed; CHEBI:16027; KEGG C00020
- NADH: in cell; initial 0.0867097; fixed; CHEBI:16908; KEGG C00004
- UDP glucose: symbol UDG; in cell; initial 0.467246; fixed; CHEBI:18066
- acetate: symbol ACE; in cell; initial 55.7501; fixed; CHEBI:30089
- ethanol: symbol EtOH; in cell; initial 55.4726; fixed; CHEBI:16236; KEGG C00469
- fructose 2,6-bisphosphate: symbol F26bP; in cell; initial 0.003; fixed; CHEBI:28602; KEGG C00665
- glucose [extracellular]: symbol GLCx; initial 74; fixed; CHEBI:4167; KEGG C00031
- glycerol: symbol GLY; in cell; initial 0.15; fixed; CHEBI:17754; KEGG C00116
- succinate: symbol SUC; in cell; initial 0; fixed; CHEBI:30031; KEGG C00042
- trehalose: symbol TRH; in cell; initial 0.00384697; fixed; CHEBI:16551; KEGG C01083
- ADH1: in cell; initial 0.0409771; fixed
- ADH5: in cell; initial 0.0010625; fixed
- CDC19: in cell; initial 0.512098; fixed
- ENO1: in cell; initial 0.171593; fixed
- ENO2: in cell; initial 0.493612; fixed
- FBA1: in cell; initial 0.0367018; fixed
- GLK1: in cell; initial 0.0112717; fixed
- GPD1: in cell; initial 0.00170878; fixed
- GPD2: in cell; initial 0.000198351; fixed
- GPM1: in cell; initial 0.1825; fixed
- HOR2: in cell; initial 0.00136837; fixed
- HXK1: in cell; initial 0.00419519; fixed
- HXK2: in cell; initial 0.0153328; fixed
- PDC1: in cell; initial 0.266953; fixed
- PDC5: in cell; initial 0.00308869; fixed
- PDC6: in cell; initial 0.00163522; fixed
- PFK1: in cell; initial 0.0116963; fixed
- PFK2: in cell; initial 0.00975916; fixed
- PGI1: in cell; initial 0.0345727; fixed
- PGK1: in cell; initial 0.0644142; fixed
- PGM1: in cell; initial 0.000815574; fixed; SGD S000001610; UniProt P33401 PGM1
- PGM2: in cell; initial 0.000314672; fixed; SGD S000004711; UniProt P37012 PGM2
- PYK2: in cell; initial 0.00151748; fixed
- RHR2: in cell; initial 0.0127951; fixed
- TDH1: in cell; initial 0.0877162; fixed
- TDH2: in cell; initial 0; fixed
- TDH3: in cell; initial 1.0511; fixed
- TPI1: in cell; initial 0.0735895; fixed
- TPS1: in cell; initial 0.00084812; fixed; SGD S000000330; UniProt Q00764 TPS1
- TPS2: in cell; initial 0.000664963; fixed; SGD S000002481; UniProt P31688 TPS2
- UGP1: in cell; initial 0.00155053; fixed; SGD S000001518; UniProt P32861 UGP1

Reactions
1. alcohol dehydrogenase (biochemical reaction): acetaldehyde + NADH <=> ethanol + NAD
   modifiers: ADH1, ADH5, acetaldehyde, NADH, ethanol, NAD
   rate = cell * rmm_bb(AcAld, NADH, EtOH, NAD, Vmax, Kacald, Kiacald, Knadh, Kinadh, Ketoh, Kietoh, Knad, Kinad, Keq)
   with Vmax = 111.335 mM per second, Ketoh = 17 mM, Kinad = 0.92 mM, Keq = 14492.8, Knad = 0.17 mM, Knadh = 0.11 mM, Kinadh = 0.031 mM, Kacald = 1.11 mM, Kiacald = 1.1 mM, Kietoh = 90 mM
   KEGG R00754, EC 1.1.1.1, GO:0004022
2. adenylate kinase (biochemical reaction): 2 ADP <=> ATP + AMP
   modifiers: ADP, AMP, ATP
   rate = cell * rma(ADP * ADP, AMP * ATP, k, Keq)
   with k = 0.75 per mM per second, Keq = 0.45
   EC 2.7.4.3, GO:0004017, KEGG R00127
3. ATPase (biochemical reaction): ATP => ADP
   modifier: ATP
   rate = cell * imm1_np(ATP, Vmax, Katp)
   with Vmax = 1.13333 mM per second, Katp = 3 mM
   GO:0016887
4. enolase (biochemical reaction): 2-phosphoglycerate <=> phosphoenolpyruvate
   modifiers: ENO1, ENO2, 2-phosphoglycerate, phosphoenolpyruvate
   rate = cell * rmm1(P2G, PEP, Vmax, Kp2g, Kpep, Keq)
   with Vmax = 3.36 mM per second, Kp2g = 0.04 mM, Keq = 6.7, Kpep = 0.5 mM
   KEGG R00658, EC 4.2.1.11, GO:0004634
5. fructosebisphosphate aldolase (biochemical reaction): fructose 1,6-bisphosphate <=> dihydroxyacetone phosphate + glyceraldehyde 3-phosphate
   modifiers: FBA1, fructose 1,6-bisphosphate, dihydroxyacetone phosphate, glyceraldehyde 3-phosphate
   rate = cell * rmm_ub(F16bP, DHAP, GAP, Vmax, Kf16bp, Kdhap, Kgap, Kigap, Keq)
   with Vmax = 1.57817 mM per second, Kf16bp = 0.3 mM, Keq = 0.069 mM, Kdhap = 2 mM, Kgap = 2.4 mM, Kigap = 10 mM
   KEGG R01068, EC 4.1.2.13, GO:0004332
6. glycerol 3-phosphate dehydrogenase (biochemical reaction): dihydroxyacetone phosphate + NADH <=> glycerol 3-phosphate + NAD
   modifiers: ADP (lowers the rate), ATP (lowers the rate), fructose 1,6-bisphosphate (lowers the rate), GPD1, GPD2, dihydroxyacetone phosphate, NADH, glycerol 3-phosphate, NAD
   rate = cell * rmm2_3i(DHAP, NADH, G3P, NAD, F16bP, ATP, ADP, Vmax, Kdhap, Knadh, Kg3p, Knad, Kfbp, Katp, Kadp, Keq)
   with Vmax = 0.783333 mM per second, Knadh = 0.023 mM, Kdhap = 0.54 mM, Keq = 10000, Kfbp = 4.8 mM, Katp = 0.73 mM, Kadp = 2 mM, Knad = 0.93 mM, Kg3p = 1.2 mM
   EC 1.1.1.94, KEGG R00842
7. phosphoglyceromutase (biochemical reaction): 3-phosphoglycerate <=> 2-phosphoglycerate
   modifiers: GPM1, 3-phosphoglycerate, 2-phosphoglycerate
   rate = cell * rmm1(P3G, P2G, Vmax, Kp3g, Kp2g, Keq)
   with Vmax = 43.0833 mM per second, Kp3g = 1.2 mM, Keq = 0.19, Kp2g = 0.08 mM
   EC 5.4.2.1, GO:0004619, KEGG R01518
8. glycerol 3-phosphatase (biochemical reaction): glycerol 3-phosphate => glycerol
   modifiers: HOR2, RHR2, glycerol 3-phosphate
   rate = cell * imm1_np(G3P, Vmax, Kg3p)
   with Vmax = 0.883333 mM per second, Kg3p = 3.5 mM
   EC 3.1.3.21, KEGG R00841
9. hexokinase [GLK1] (biochemical reaction): glucose [cell] + ATP <=> glucose 6-phosphate + ADP
   modifiers: GLK1 (raises the rate), glucose [cell], ATP, glucose 6-phosphate, ADP
   rate = cell * rmm2(GLC, ATP, G6P, ADP, GLK1 * kcat, Kglc, Katp, Kg6p, Kadp, Keq_HXK)
   with kcat = 0.0721 per second, Kglc = 0.0106 mM, Katp = 0.865 mM, Kg6p = 30 mM, Kadp = 0.23 mM
   KEGG R02848, EC 2.7.1.1, GO:0004396
10. hexokinase [HXK1] (biochemical reaction): glucose [cell] + ATP <=> glucose 6-phosphate + ADP
   modifiers: HXK1 (raises the rate), trehalose 6-phosphate (lowers the rate), glucose [cell], ATP, glucose 6-phosphate, ADP
   rate = cell * hxk_t6p(GLC, ATP, G6P, ADP, T6P, HXK1 * kcat, Kglc, Katp, Kg6p, Kadp, Kit6p, Keq_HXK)
   with kcat = 10.2 per second, Kglc = 0.15 mM, Katp = 0.293 mM, Kg6p = 30 mM, Kadp = 0.23 mM, Kit6p = 0.2 mM
   KEGG R02848, EC 2.7.1.1, GO:0004396
11. hexokinase [HXK2] (biochemical reaction): glucose [cell] + ATP <=> glucose 6-phosphate + ADP
   modifiers: HXK2 (raises the rate), trehalose 6-phosphate (lowers the rate), glucose [cell], ATP, glucose 6-phosphate, ADP
   rate = cell * hxk_t6p(GLC, ATP, G6P, ADP, T6P, HXK2 * kcat, Kglc, Katp, Kg6p, Kadp, Kit6p, Keq_HXK)
   with kcat = 63.1 per second, Kglc = 0.2 mM, Katp = 0.195 mM, Kg6p = 30 mM, Kadp = 0.23 mM, Kit6p = 0.04 mM
   KEGG R02848, EC 2.7.1.1, GO:0004396
12. pyruvate decarboxylase [PDC1] (biochemical reaction): pyruvate => acetaldehyde
   modifiers: PDC1 (raises the rate), pyruvate
   rate = cell * imm1_np(PYR, PDC1 * kcat, Kpyr)
   with kcat = 12.14 per second, Kpyr = 8.5 mM
   KEGG R00636, EC 4.1.1.1, GO:0004737
13. pyruvate decarboxylase [PDC5] (biochemical reaction): pyruvate => acetaldehyde
   modifiers: PDC5 (raises the rate), pyruvate
   rate = cell * imm1_np(PYR, PDC5 * kcat, Kpyr)
   with kcat = 10.32 per second, Kpyr = 7.08 mM
   KEGG R00636, EC 4.1.1.1, GO:0004737
14. pyruvate decarboxylase [PDC6] (biochemical reaction): pyruvate => acetaldehyde
   modifiers: PDC6 (raises the rate), pyruvate
   rate = cell * imm1_np(PYR, PDC6 * kcat, Kpyr)
   with kcat = 9.21 per second, Kpyr = 2.92 mM
   KEGG R00636, EC 4.1.1.1, GO:0004737
15. phosphofructokinase (biochemical reaction): ATP + fructose 6-phosphate => ADP + fructose 1,6-bisphosphate
   modifiers: AMP (raises the rate), fructose 2,6-bisphosphate (raises the rate), PFK1, PFK2, fructose 6-phosphate, ATP, fructose 1,6-bisphosphate, ADP
   rate = cell * pfk_keq(F6P, ATP, F16bP, ADP, AMP, F26bP, min(PFK1, PFK2) * kcat, gR, Kf6p, Katp, L0, Ciatp, Kiatp, Camp, Kamp, Cf26, Kf26, Cf16, Kf16, Catp, Kadp, Keq)
   with kcat = 209.6 per second, gR = 5.12, Kf6p = 0.1 mM, Katp = 0.71 mM, L0 = 0.66, Ciatp = 100, Kiatp = 0.65 mM, Camp = 0.0845, Kamp = 0.0995 mM, Cf26 = 0.0174, Kf26 = 0.000682 mM, Cf16 = 0.397, Kf16 = 0.111 mM, Catp = 3, Kadp = 1 mM, Keq = 800
   EC 2.7.1.11, GO:0003872, KEGG R00756
16. phosphoglucose isomerase (biochemical reaction): glucose 6-phosphate <=> fructose 6-phosphate
   modifiers: PGI1, glucose 6-phosphate, fructose 6-phosphate
   rate = cell * rmm1(G6P, F6P, Vmax, Kg6p, Kf6p, Keq)
   with Vmax = 17.6 mM per second, Kg6p = 1.4 mM, Keq = 0.29, Kf6p = 0.3 mM
   KEGG R00771, EC 5.3.1.9, GO:0004347
17. 3-phosphoglycerate kinase (biochemical reaction): ADP + 1,3-bisphosphoglycerate <=> ATP + 3-phosphoglycerate
   modifiers: PGK1, 1,3-bisphosphoglycerate, ADP, 3-phosphoglycerate, ATP
   rate = cell * rmm2(BPG, ADP, P3G, ATP, Vmax, Kbpg, Kadp, Kp3g, Katp, Keq)
   with Vmax = 259.22 mM per second, Keq = 3200, Kp3g = 0.53 mM, Katp = 0.3 mM, Kbpg = 0.003 mM, Kadp = 0.2 mM
   KEGG R01512, EC 2.7.2.3, GO:0004618
18. phosphoglucomutase (biochemical reaction): glucose 6-phosphate <=> glucose 1-phosphate
   modifiers: PGM1, PGM2, glucose 6-phosphate, glucose 1-phosphate
   rate = rescale_TRH * cell * rmm1(G6P, G1P, Vmax, Kg6p, Kg1p, Keq)
   with Vmax = 0.00590833 mM per second, Kg6p = 0.05 mM, Kg1p = 0.023 mM, Keq = 0.1667
   EC 5.4.2.2
19. pyruvate kinase (biochemical reaction): ADP + phosphoenolpyruvate <=> ATP + pyruvate
   modifiers: CDC19, PYK2, phosphoenolpyruvate, ADP, pyruvate, ATP
   rate = cell * rmm2(PEP, ADP, PYR, ATP, Vmax, Kpep, Kadp, Kpyr, Katp, Keq)
   with Vmax = 16.6667 mM per second, Kpep = 0.14 mM, Kadp = 0.53 mM, Keq = 6500, Kpyr = 21 mM, Katp = 1.5 mM
   KEGG R00200, EC 2.7.1.40, GO:0004743
20. glyceraldehyde phosphate dehydrogenase (biochemical reaction): glyceraldehyde 3-phosphate + NAD <=> 1,3-bisphosphoglycerate + NADH
   modifiers: TDH1, TDH2, TDH3, glyceraldehyde 3-phosphate, NAD, 1,3-bisphosphoglycerate, NADH
   rate = cell * rmm2(GAP, NAD, BPG, NADH, Vmax, Kgap, Knad, Kbpg, Knadh, Keq)
   with Vmax = 19.2 mM per second, Kgap = 0.21 mM, Knad = 0.09 mM, Kbpg = 0.0098 mM, Knadh = 0.06 mM, Keq = 0.00533413
   KEGG R01061, EC 1.2.1.12, GO:0004365
21. triosephosphate isomerase (biochemical reaction): dihydroxyacetone phosphate <=> glyceraldehyde 3-phosphate
   modifiers: TPI1, dihydroxyacetone phosphate, glyceraldehyde 3-phosphate
   rate = cell * rma(DHAP, GAP, k, Keq)
   with k = 7500 per second, Keq = 0.045
   KEGG R01015, EC 5.3.1.1, GO:0004807
22. T6P phosphatase (biochemical reaction): trehalose 6-phosphate => trehalose
   modifiers: TPS1, TPS2, trehalose 6-phosphate
   rate = rescale_TRH * cell * imm1_np(T6P, Vmax, Kt6p)
   with Vmax = 0.108333 mM per second, Kt6p = 0.5 mM
   EC 3.1.3.12
23. T6P synthase (biochemical reaction): glucose 6-phosphate + UDP glucose => trehalose 6-phosphate + UDP
   modifiers: TPS1, TPS2, glucose 6-phosphate, UDP glucose
   rate = rescale_TRH * cell * imm2_np(G6P, UDG, Vmax, Kg6p, Kudg)
   with Vmax = 0.02285 mM per second, Kg6p = 3.8 mM, Kudg = 0.886 mM
   EC 2.4.1.15
24. UDP glucose phosphorylase (biochemical reaction): glucose 1-phosphate + UTP => UDP glucose
   modifiers: UGP1, UTP, glucose 1-phosphate, UDP glucose
   rate = rescale_TRH * cell * ugp_fun(UTP, G1P, UDG, Vmax, Kutp, Kiutp, Kg1p, Kiudg)
   with Vmax = 0.613667 mM per second, Kutp = 0.11 mM, Kiutp = 0.11 mM, Kg1p = 0.32 mM, Kiudg = 0.0035 mM
   EC 2.7.7.9
25. acetate branch (biochemical reaction): acetaldehyde + NAD => acetate + NADH
   modifiers: acetaldehyde, NAD
   rate = cell * ima(AcAld * NAD, k)
   with k = 0.0055434 per mM per second
   GO:0006105
26. succinate branch (biochemical reaction): pyruvate + 3 NAD => 0.75 succinate + 3 NADH
   modifiers: pyruvate, NAD
   rate = cell * ima(PYR * NAD, k)
   with k = 0.00549664 per mM per second
   GO:0006105
27. UDP to UTP pseudoreaction (biochemical reaction): UDP + ATP => UTP + ADP
   modifiers: UDP, ATP
   rate = rescale_TRH * cell * ima(UDP * ATP, k)
   with k = 0.00345027 per mM per second
28. glucose transport (transport): glucose [extracellular] <=> glucose [cell]
   modifiers: glucose [extracellular], glucose [cell]
   rate = cell * fd(GLCx, GLC, Vmax, Kglc, Ki)
   with Vmax = 3.35 mM per second, Kglc = 0.9 mM, Ki = 0.91
   GO:0015758

Rules and equations
- AMP = max(sum_AXP - ATP - ADP, 0)
- NADH = max(sum_NAD - NAD, 0)
- UDG = max(sum_UXP - UTP - UDP, 0)
- energy_charge = (ATP + ADP / 2) / sum_AXP
- fit_conc = sqrt(((1 - DHAP * volume * NA / 3496987)^2 + (1 - F16bP * volume * NA / 13800392)^2 + (1 - F6P * volume * NA / 708930)^2 + (1 - G6P * volume * NA / 2326001)^2 + (1 - GAP * volume * NA / 951170)^2 + (1 - GLC * volume * NA / 18909525)^2 + (1 - PEP * volume * NA / 1836769)^2 + (1 - PYR * volume * NA / 6348755)^2 + (1 - sum_PXG * volume * NA / 1618640)^2) / 9)
- sum_PXG = P2G + P3G

Functions
- fd(S, P, V, K, Ki) = V * (S - P) / K / (1 + S / K + P / K + Ki * S / K * P / K)
- rmm2(S1, S2, P1, P2, V, KS1, KS2, KP1, KP2, Keq) = V * (S1 * S2 / (KS1 * KS2) - P1 * P2 / (KS1 * KS2 * Keq)) / ((1 + S1 / KS1 + P1 / KP1) * (1 + S2 / KS2 + P2 / KP2))
- rmm1(S, P, V, KS, KP, Keq) = V * (S / KS - P / (KS * Keq)) / (1 + S / KS + P / KP)
- rmm_ub(S, P1, P2, V, KS, KP1, KP2, KiP2, Keq) = V * (S / KS - P1 * P2 / (KS * Keq)) / (1 + S / KS + P1 / KP1 + P2 / KP2 + S * P2 / (KS * KiP2) + P1 * P2 / (KP1 * KP2))
- rma(S, P, k, Keq) = k * (S - P / Keq)
- hill(S, Vmax, KS, nH) = Vmax * (S / KS)^nH / (1 + (S / KS)^nH)
- rmm_bb(S1, S2, P1, P2, V, KS1, KiS1, KS2, KiS2, KP1, KiP1, KP2, KiP2, Keq) = V * (S1 * S2 / (KS1 * KiS2) - P1 * P2 / (KS1 * KiS2 * Keq)) / (1 + S2 / KiS2 + S1 * KS2 / (KiS2 * KS1) + P1 * KP2 / (KiP2 * KP1) + P2 / KiP2 + S1 * S2 / (KiS2 * KS1) + S2 * P1 * KP2 / (KiS2 * KiP2 * KP1) + S1 * P2 * KS2 / (KiS2 * KiP2 * KS1) + P1 * P2 / (KP1 * KiP2) + S1 * S2 * P1 / (KiS2 * KiP1 * KS1) + S1 * P1 * P2 / (KiS1 * KiP2 * KP1))
- ima(S, k) = k * S
- pfk_keq(F6P, ATP, F16bP, ADP, AMP, F26bP, Vmax, gR, Kf6p, Katp, L0, Ciatp, Kiatp, Camp, Kamp, Cf26, Kf26, Cf16, Kf16, Catp, Kadp, Keq) = Vmax * gR * F6P / Kf6p * ATP / Katp * (1 - F16bP * ADP / (F6P * ATP) / Keq) * (1 + F6P / Kf6p + ATP / Katp + gR * F6P / Kf6p * ATP / Katp + F16bP / Kf16 + ADP / Kadp + gR * F16bP / Kf16 * ADP / Kadp) / ((1 + F6P / Kf6p + ATP / Katp + gR * F6P / Kf6p * ATP / Katp + F16bP / Kf16 + ADP / Kadp + gR * F16bP / Kf16 * ADP / Kadp)^2 + L0 * ((1 + Ciatp * ATP / Kiatp) / (1 + ATP / Kiatp))^2 * ((1 + Camp * AMP / Kamp) / (1 + AMP / Kamp))^2 * ((1 + Cf26 * F26bP / Kf26 + Cf16 * F16bP / Kf16) / (1 + F26bP / Kf26 + F16bP / Kf16))^2 * (1 + Catp * ATP / Katp)^2)
- max(a, b) = (a + b + abs(a - b)) / 2
- imm1_np(S, V, KS) = V * S / KS / (1 + S / KS)
- rmm2_3i(S1, S2, P1, P2, i1, i2, i3, V, KS1, KS2, KP1, KP2, Ki1, Ki2, Ki3, Keq) = V / (KS1 * KS2) * (S1 * S2 - P1 * P2 / Keq) / ((1 + i1 / Ki1 + i2 / Ki2 + i3 / Ki3) * (1 + S1 / KS1 + P1 / KP1) * (1 + S2 / KS2 + P2 / KP2))
- min(a, b) = (a + b - abs(a - b)) / 2
- imm2_np(S1, S2, V, KS1, KS2) = V * S1 * S2 / (KS1 * KS2) / ((1 + S1 / KS1) * (1 + S2 / KS2))
- ugp_fun(UTP, G1P, UDG, Vmax, Kutp, Kiutp, Kg1p, Kiudg) = Vmax * UTP * G1P / (Kutp * Kg1p) / (Kiutp / Kutp + UTP / Kutp + G1P / Kg1p + UTP * G1P / (Kutp * Kg1p) + Kiutp / Kutp * UDG / Kiudg + G1P * UDG / (Kg1p * Kiudg))
- hxk_t6p(S1, S2, P1, P2, I, V, KS1, KS2, KP1, KP2, KI, Keq) = V * (S1 * S2 / (KS1 * KS2) - P1 * P2 / (KS1 * KS2 * Keq)) / ((1 + S1 / KS1 + P1 / KP1 + I / KI) * (1 + S2 / KS2 + P2 / KP2))

Parameters
Keq_HXK = 2000; NA (Avogadro constant) = 6.02214e+20 per mmol; rescale_TRH = 38.8857; sum_AXP = 6.02 mM; sum_NAD = 1.59 mM; sum_UXP = 1.39785 mM; volume = 2e-14 litre

Initial assignments
- ADH1 = 493540 / volume / NA
- ADH5 = 12797 / volume / NA
- ACE = 671469373 / volume / NA
- CDC19 = 6167846 / volume / NA
- DHAP = 3496987 / volume / NA
- EtOH = 668127260 / volume / NA
- ENO1 = 2066714 / volume / NA
- ENO2 = 5945196 / volume / NA
- F16bP = 13800392 / volume / NA
- F6P = 708930 / volume / NA
- FBA1 = 442047 / volume / NA
- G6P = 2326001 / volume / NA
- GAP = 951170 / volume / NA
- GLC = 18909525 / volume / NA
- GPM1 = 2198082 / volume / NA
- GLK1 = 135760 / volume / NA
- G3P = 825042 / volume / NA
- GPD1 = 20581 / volume / NA
- GPD2 = 2389 / volume / NA
- G1P = 1623715 / volume / NA
- HXK1 = 50528 / volume / NA
- HXK2 = 184673 / volume / NA
- HOR2 = 16481 / volume / NA
- PEP = 1836769 / volume / NA
- PYR = 6348755 / volume / NA
- PDC1 = 3215253 / volume / NA
- PDC5 = 37201 / volume / NA
- PDC6 = 19695 / volume / NA
- PFK1 = 140873 / volume / NA
- PFK2 = 117542 / volume / NA
- PGI1 = 416403 / volume / NA
- PGK1 = 775823 / volume / NA
- PYK2 = 18277 / volume / NA
- PGM1 = 9823 / volume / NA
- PGM2 = 3790 / volume / NA
- RHR2 = 154108 / volume / NA
- TRH = 46334 / volume / NA
- TDH1 = 1056478 / volume / NA
- TDH3 = 12659757 / volume / NA
- TPI1 = 886332 / volume / NA
- TPS1 = 10215 / volume / NA
- TPS2 = 8009 / volume / NA
- UGP1 = 18675 / volume / NA